Levofloxacin
Oryctolagus cuniculus, Comparative Toxicogenomics Database, MeSH D064704

Levofloxacin results in increased expression of mRNA:
- MMP1, MMP13, MMP3, NOS2 (PMID 23813946)

Levofloxacin results in decreased expression of mRNA:
- BCL2, COL1A1, TIMP3 (PMID 23813946)

Levofloxacin results in increased expression of protein:
- MMP13, MMP3 (PMID 23813946)

Levofloxacin results in increased cleavage of protein:
- CASP3 (PMID 23813946)

Effects on cell and tissue processes:
- Levofloxacin results in increased apoptotic process, in Meniscus, Cells (PMID 23813946)
- Levofloxacin results in decreased cell growth, in Meniscus, Cells (PMID 23813946)
